EC 3.2.1.65: levanase

Class: Hydrolases (EC 3.-.-.-) > Glycosylases (EC 3.2.-.-) > Glycosidases, i.e. enzymes hydrolyzing O- and S-glycosyl compounds (EC 3.2.1.-)
Reaction catalysed:
- Random hydrolysis of (2->6)-beta-D-fructofuranosidic linkages in (2->6)-beta-D-fructans (levans) containing more than 3 fructose units

Swiss-Prot proteins (2 in 2 organisms):
- Bacillus sp. (strain L7): O31411
- Bacteroides thetaiotaomicron (strain ATCC 29148 / DSM 2079 / JCM 5827 / CCUG 10774 / NCTC 10582 / VPI-5482 / E50): BT_1760 (Q8A6W6)
